3 reactions in ModelSEED biochemistry, ordered through shared intermediates.

1. Ornithine <=> D-Ornithine
  ornithine racemase, rxn00472; EC 5.1.1.10, 5.1.1.12, 5.1.1.9; dG'0 -0.2 +/- 1.8 kcal/mol (dGPredictor)
2. ATP + Citrate + D-Ornithine <=> PPi + AMP + H+ + 3-[(2-aminopentan-5-oylcarbamoyl)methyl]-3-hydroxybutanoate
  unnamed reaction, rxn42510; EC 6.3.2.ae
3. ATP + Citrate + 3-[(2-aminopentan-5-oylcarbamoyl)methyl]-3-hydroxybutanoate <=> PPi + AMP + H+ + staphyloferrin A
  unnamed reaction, rxn48321; EC 6.3.2.af; dG'0 -10.9 +/- 0.7 kcal/mol (eQuilibrator)

The MetaCyc pathway above is staphyloferrin A biosynthesis.
Classes: Siderophore Biosynthesis; Secondary Metabolite Biosynthesis